PD 156707
organism not stated, Comparative Toxicogenomics Database, MeSH C093321

PD 156707 binds to protein:
- EDNRA (PMID 21275367)

Interactions in context:
- PD 156707 binds to and results in decreased activity of EDNRA protein (PMID 11509453)
